Category: CBFA2T
Organism: Homo sapiens
Source: UniProt family, family

Members (3):
CBFA2T2, CBFA2T3, RUNX1T1